Disease: Pigmented micronodular adrenocortical disease
KEGG disease H00260
Category: Endocrine and metabolic disease

Primary pigmented micronodular adrenocortical disease (PPNAD) is a form of ACTH-independent adrenal hyperplasia resulting in endogenous Cushing's syndrome.

Genes:
- (PPNAD1) PRKAR1A (protein kinase cAMP-dependent type I regulatory subunit alpha)
- (PPNAD2) PDE11A (phosphodiesterase 11A)
- (PPNAD3) PDE8B (phosphodiesterase 8B)
- (PPNAD4) PRKACA (protein kinase cAMP-activated catalytic subunit alpha)

Networks:
- CRH-ACTH-cortisol signaling (nt06310)

Parent group:
- Cushing syndrome

Classification:
- Human diseases in ICD-11 classification > 05 Endocrine, nutritional or metabolic diseases > Endocrine diseases > Disorders of the adrenal glands or adrenal hormone system > 5A70  Cushing syndrome
- Pathway-based classification of diseases > Endocrine system > nt06310  CRH-ACTH-cortisol signaling

Cross-references:
- ICD-11: 5A70.Y
- MeSH: C566469 C566472
- OMIM: 610489 610475 614190 615830

References:
- Powell AC et al. Operative management of Cushing syndrome secondary to micronodular adrenal hyperplasia. Surgery 143:750-8 (2008) doi:10.1016/j.surg.2008.03.022
- Stratakis CA. Cushing syndrome caused by adrenocortical tumors and hyperplasias (corticotropin- independent Cushing syndrome). Endocr Dev 13:117-32 (2008) doi:10.1159/000134829
- Bourdeau I and Stratakis CA. Cyclic AMP-dependent signaling aberrations in macronodular adrenal disease. Ann N Y Acad Sci 968:240-55 (2002) doi:10.1111/j.1749-6632.2002.tb04339.x
- Groussin L et al. Mutations of the PRKAR1A gene in Cushing's syndrome due to sporadic primary pigmented nodular adrenocortical disease. J Clin Endocrinol Metab 87:4324-9 (2002) PMID:12213893 [PPNAD1]
- Horvath A et al. A genome-wide scan identifies mutations in the gene encoding phosphodiesterase 11A4 (PDE11A) in individuals with adrenocortical hyperplasia. Nat Genet 38:794-800 (2006) PMID:16767104 [PPNAD2]
- Horvath A et al. Mutation in PDE8B, a cyclic AMP-specific phosphodiesterase in adrenal hyperplasia. N Engl J Med 358:750-2 (2008) PMID:18272904 [PPNAD3]
- Beuschlein F et al. Constitutive activation of PKA catalytic subunit in adrenal Cushing's syndrome. N Engl J Med 370:1019-28 (2014) PMID:24571724 [PPNAD4]
